A biochemical reaction

## Equation
Quinidinone + NADPH + H+ <=> Quinidine + NADP+

## Compounds
  NADPH (C00005, C21H30N7O17P3)
  NADP+ (C00006, C21H29N7O17P3)
  H+ (C00080, H)
  Quinidine (C06527, C20H24N2O2)
  Quinidinone (C16728, C20H22N2O2)

## Substrate-product pairs
  NADPH / NADP+ (RC00001)
  Quinidine / Quinidinone (RC02145)

The reaction described above: quinidinone:NADPH oxidoreductase
KEGG reaction R08494

## Comment
  Cinchoninone:NADPH oxidoreductase II also catalyses R08492, R08561 and R08562 (favoring R08562)
